RAS-MAPK signaling pathway and JMML-associated mutations
Molecular Advances in Juvenile Myelomonocytic Leukemia and Associated RASopathy. Fnu Monika, et al. Cancers (Basel). 2026 May;18(10). PMC13319944, F1

RAS-MAPK signaling pathway and JMML-associated mutations. Activation of Receptor Tyrosine Kinases (RTKs), e.g., GM-CSF receptor (GM-CSFR), initiates signaling through adaptor proteins (GRB2 and GAB2) and the SHP2 phosphatase (encoded by PTPN11). Guanine nucleotide exchange factors promote RAS activation by facilitating GDP-to-GTP exchange. Active RAS-GTP promotes the MAPK cascade (RAF→MEK→ERK), driving nuclear transcription and cellular proliferation. Neurofibromin (encoded by NF1) normally inactivates RAS by promoting GTP hydrolysis, while CBL ubiquitinates activated RTK receptors for degradation. In JMML, mutations in 5 canonical genes (PTPN11, NRAS, KRAS, NF1, and CBL), indicated by lightning bolt symbols, converge on pathway hyperactivation: gain-of-function mutations in PTPN11 (35–38%), NRAS (15–20%), and KRAS (8–15%) enhance signaling, while loss-of-function mutations in NF1 (10–15%) and CBL (10–17%) remove negative regulatory checkpoints. The functional consequences include GM-CSF hypersensitivity, abnormal myelomonocytic proliferation, and impaired apoptosis. Abbreviations: ERK, extracellular signal-regulated kinase; GAB2, GRB2-associated binding protein 2; GDP, guanosine diphosphate; GEF, guanine nucleotide exchange factor; GM-CSF, granulocyte–macrophage colony-stimulating factor; GM-CSFR, GM-CSF receptor; GRB2, growth factor receptor-bound protein 2; GTP, guanosine triphosphate; MEK, mitogen-activated protein kinase; P, phosphorylation; RAF, rapidly accelerated fibrosarcoma kinase; RTK, receptor tyrosine kinase; SHP2, Src homology region 2-containing protein tyrosine phosphatase 2

Candidate Homo sapiens genes, from OCR of the figure and alias matching: CBL, GAB2, GRB2, NF1
